MNXR172206: reaction in the MetaNetX namespace

Reaction: S-(2,4-Dinitrobenzyl)glutathione monoethyl ester (MNXM1099686) + chloride (MNXM735978) = 1-chloro-2,4-dinitrobenzene (MNXM1398) + Glutathione monoethyl ester (MNXM819691)
Not balanced or not checked.

The same reaction in each source database:
- SABIO-RK 14318: 1-Chloro-2,4-dinitrobenzene + Glutathione monoethyl ester = HCl + S-(2,4-Dinitrobenzyl)glutathione monoethyl ester
